Protein: Csf1r (colony stimulating factor 1 receptor)
Species: Mus musculus
Database: PhosphoSitePlus regulatory sites
Protein type: EC 2.7.10.1; KINASE; Kinase, protein; Membrane protein, integral; Oncoprotein; Protein kinase, TK; Protein kinase, tyrosine (receptor)
UniProt: P09581

Modified sites with a known effect (8):
- Y544 phosphorylation: KYKQKPKyQVRWKII | function: enzymatic activity, induced | process: cell differentiation, altered; cell growth, altered | PMID 18519746
- Y559 phosphorylation: ERYEGNSyTFIDPTQ | function: activity, induced; protein degradation; molecular association, regulation; enzymatic activity, induced; phosphorylation | process: cell cycle regulation; transcription, induced; transcription, altered; cell differentiation, altered; apoptosis, inhibited; cell motility, altered; cytoskeletal reorganization; cell growth, altered | protein binding: GRB2 (induced); Src iso1 (induced); GAB2 (induced); CBL (induced); PIK3R1 (induced) | PMID 10727433; 11287610; 17420255; 17420256; 18519746; 21041311
- Y697 phosphorylation: DSEGDSSyKNIHLEK | domain PK_Tyr_Ser-Thr | function: activity, induced; molecular association, regulation; enzymatic activity, induced | process: cell cycle regulation; cell differentiation, altered; cell motility, altered; cytoskeletal reorganization; cell growth, altered | protein binding: GRB2 (induced); SOCS1 (induced) | PMID 11297560; 11997510; 17420255; 17420256; 18519746; 7545432; 8262059; 9380408
- Y706 phosphorylation: NIHLEKKyVRRDSGF | domain PK_Tyr_Ser-Thr | function: activity, induced; enzymatic activity, induced | process: cytoskeletal reorganization | PMID 1652061; 18519746; 7545432; 9000134
- Y721 phosphorylation: SSQGVDTyVEMRPVS | domain PK_Tyr_Ser-Thr | function: molecular association, regulation; enzymatic activity, induced; phosphorylation | process: carcinogenesis, induced; cell motility, induced; cell adhesion, induced; signaling pathway regulation; cell differentiation, altered; cell motility, altered; cytoskeletal reorganization; transcription, inhibited; cell growth, altered | protein binding: PLCG1 (induced); SOCS1 (induced); PIK3R1 (induced) | PMID 11297560; 17420256; 18519746; 21610095; 23648053; 7545432; 8262059; 9312046
- Y807 phosphorylation: DIMNDSNyVVKGNAR | domain PK_Tyr_Ser-Thr | function: molecular association, regulation; enzymatic activity, induced | process: cell cycle regulation; apoptosis, altered; cell differentiation, altered; apoptosis, inhibited; transcription, induced; transcription, altered; cell growth, altered | protein binding: PLCG1 (induced) | PMID 10727433; 11739737; 1652061; 17420255; 18519746; 7545432; 8981370; 9312046
- Y921 phosphorylation: LERRDQDyANLPSSG | function: molecular association, regulation | process: cytoskeletal reorganization; cell growth, altered | protein binding: GRB2 (induced) | PMID 9380408
- Y974 phosphorylation: PLLQPNNyQFC____ | function: molecular association, regulation | process: cell differentiation, altered; cytoskeletal reorganization | protein binding: CBL (induced) | PMID 11850825; 18519746
